Camptothecin
Canis lupus familiaris, Comparative Toxicogenomics Database, MeSH D002166

Effects on cell and tissue processes:
- Camptothecin results in decreased cellular metabolic process, in Hepatocytes, Cells, Cultured (PMID 31066974)
